MNXR166916: reaction in the MetaNetX namespace

Reaction: hexadecanoate (MNXM108) + (4R)-hydroxysphinganine (MNXM1104918) = N-hexadecanoyl-(4R)-hydroxysphinganine (MNXM736503) + H2O (WATER)
Mass and charge balanced.
Compounds:
- hexadecanoate (MNXM108; chebi:7896), C16H31O2, charge -1, SMILES CCCCCCCCCCCCCCCC(=O)[O-]
- (4R)-hydroxysphinganine (MNXM1104918; chebi:64124), C18H40NO3, charge 1, SMILES CCCCCCCCCCCCCC[C@@H](O)[C@@H](O)[C@@H]([NH3+])CO
- N-hexadecanoyl-(4R)-hydroxysphinganine (MNXM736503; chebi:65107), C34H69NO4, charge 0, SMILES CCCCCCCCCCCCCCCC(=O)N[C@@H](CO)[C@H](O)[C@H](O)CCCCCCCCCCCCCC
- H2O (WATER; mnx:WATER), H2O, charge 0, SMILES [H]O[H]

The same reaction in each source database:
- Rhea 33755: N-hexadecanoyl-(4R)-hydroxysphinganine + H2O = (4R)-hydroxysphinganine + hexadecanoate
